A compound

[Properties]
- Formula: C42H44N4NiO16
- Exact mass: 918.2106
- Mol weight: 919.51

[Reactions]
- Sirohydrochlorin + Nickel(2+) <=> this compound + 2 H+ (R11626, EC 4.99.1.11)
- this compound + 2 ATP + 2 L-Glutamine + 2 H2O <=> Nickel-sirohydrochlorin a,c-diamide + 2 ADP + 2 L-Glutamate + 2 Orthophosphate (R11627, EC 6.3.5.12)

[Pathways]
- Porphyrin metabolism (map00860)
- Metabolic pathways (map01100)
- Biosynthesis of secondary metabolites (map01110)
- Microbial metabolism in diverse environments (map01120)
- Biosynthesis of cofactors (map01240)

[Modules]
- Coenzyme F430 biosynthesis, sirohydrochlorin => coenzyme F430 (M00836)

Name of this compound: Nickel-sirohydrochlorin
KEGG compound C21510
Also called: Ni-sirohydrochlorin

[Cross-references]
- PubChem: 336445148
